# general secretion pathway protein D
KEGG ortholog K02453
Symbol: gspD

[Pathways]
* Bacterial secretion system (map03070)
* Biofilm formation - Vibrio cholerae (map05111)

[Functional classification]
* KEGG Orthology (KO) > Brite Hierarchies > Protein families: signaling and cellular processes > Secretion system
* Secretion system > Type II secretion system > General secretion pathway protein

[Genes in model organisms]
* Escherichia coli K-12 MG1655: gspD
* Pseudomonas aeruginosa PAO1: PA0685, PA1382, xqhA, xcpQ

[Cross-references]
* COG: COG1450
* TC: 3.A.15 1.B.22.1

[References]
* Reeves PJ et al. Molecular cloning and characterization of 13 out genes from Erwinia carotovora subspecies carotovora: genes encoding members of a general secretion pathway (GSP) widespread in gram-negative bacteria. Mol Microbiol 8:443-56 (1993) PMID:8326859
